Left side:
- 20-methylheneicosan-1-ol [20-methylhenicosan-1-ol]: CHEBI:84915; formula C22H46O, charge 0; SMILES CC(C)CCCCCCCCCCCCCCCCCCCO
- (9Z)-octadecenoyl-CoA [oleoyl-CoA(4−)]: CHEBI:57387; formula C39H64N7O17P3S, charge -4; SMILES CCCCCCCC/C=C\CCCCCCCC(=O)SCCNC(=O)CCNC(=O)[C@H](O)C(C)(C)COP(=O)([O-])OP(=O)([O-])OC[C@H]1O[C@@H](n2cnc3c(N)ncnc32)[C@H](O)[C@@H]1OP(=O)([O-])[O-]
Right side:
- 1-O-20-methylheneicosyl (9Z)-octadecenoate [1-O-20-methylhenicosyl oleate]: CHEBI:232012; formula C40H78O2, charge 0; SMILES CCCCCCCC/C=C\CCCCCCCC(=O)OCCCCCCCCCCCCCCCCCCCC(C)C
- CoA [coenzyme A(4−)]: CHEBI:57287; formula C21H32N7O16P3S, charge -4; SMILES CC(C)(COP(=O)([O-])OP(=O)([O-])OC[C@H]1O[C@@H](n2cnc3c(N)ncnc32)[C@H](O)[C@@H]1OP(=O)([O-])[O-])[C@@H](O)C(=O)NCCC(=O)NCCS
Reaction SMILES (left to right): CC(C)CCCCCCCCCCCCCCCCCCCO.CCCCCCCC/C=C\CCCCCCCC(=O)SCCNC(=O)CCNC(=O)[C@H](O)C(C)(C)COP(=O)([O-])OP(=O)([O-])OC[C@H]1O[C@@H](N2C=NC3=C2N=CN=C3N)[C@H](O)[C@@H]1OP(=O)([O-])[O-]>>CCCCCCCC/C=C\CCCCCCCC(=O)OCCCCCCCCCCCCCCCCCCCC(C)C.CC(C)(COP(=O)([O-])OP(=O)([O-])OC[C@H]1O[C@@H](N2C=NC3=C2N=CN=C3N)[C@H](O)[C@@H]1OP(=O)([O-])[O-])[C@@H](O)C(=O)NCCC(=O)NCCS
Status: approved, chemically balanced.

Literature: PMID:35238077

These participants make up RHEA:81811: 20-methylheneicosan-1-ol + (9Z)-octadecenoyl-CoA = 1-O-20-methylheneicosyl (9Z)-octadecenoate + CoA
Gene Ontology function: GO:0047196 long-chain-alcohol O-fatty-acyltransferase activity
Specific form of: a long chain fatty alcohol + a fatty acyl-CoA = a long-chain alcohol wax ester + CoA (RHEA:38443)
